EC 2.1.1.177: 23S rRNA (pseudouridine(1915)-N(3))-methyltransferase (part 2 of 2)

Other names: pseudouridine methyltransferase; Psi(1915)-specific methyltransferase; rRNA large subunit methyltransferase H
Class: Transferases (EC 2.-.-.-) > Transferring one-carbon groups (EC 2.1.-.-) > Methyltransferases (EC 2.1.1.-)
Reaction catalysed:
- pseudouridine(1915) in 23S rRNA + S-adenosyl-L-methionine = N(3)-methylpseudouridine(1915) in 23S rRNA + S-adenosyl-L-homocysteine + H(+)
Rhea reactions: pseudouridine(1915) in 23S rRNA + S-adenosyl-L-methionine = N(3)-methylpseudouridine(1915) in 23S rRNA + S-adenosyl-L-homocysteine + H(+) (RHEA:42752)
Comments:
- YbeA does not methylate uridine at position 1915.

- Lysinibacillus sphaericus (strain C3-41): rlmH (B1HPJ4)
- Macrococcoides caseolyticum (strain JCSC5402) (Macrococcus caseolyticus): rlmH (B9E922)
- Magnetococcus marinus (strain ATCC BAA-1437 / JCM 17883 / MC-1): rlmH (A0LCY8)
- Malacoplasma penetrans (strain HF-2) (Mycoplasma penetrans): rlmH (Q8EVP2)
- Mannheimia succiniciproducens (strain KCTC 0769BP / MBEL55E): rlmH (Q65RH0)
- Maricaulis maris (strain MCS10) (Caulobacter maris): rlmH (Q0AKW7)
- Maridesulfovibrio salexigens (strain ATCC 14822 / DSM 2638 / NCIMB 8403 / VKM B-1763) (Desulfovibrio salexigens): rlmH (C6BU53)
- Marinobacter nauticus (strain ATCC 700491 / DSM 11845 / VT8) (Marinobacter aquaeolei): rlmH (A1U3C0)
- Marinomonas sp. (strain MWYL1): rlmH (A6VZ82)
- Mesomycoplasma hyopneumoniae (strain 232) (Mycoplasma hyopneumoniae): rlmH (Q602E6)
- Mesomycoplasma hyopneumoniae (strain 7448) (Mycoplasma hyopneumoniae): rlmH (Q4A908)
- Mesomycoplasma hyopneumoniae (strain J / ATCC 25934 / NCTC 10110) (Mycoplasma hyopneumoniae): rlmH (Q4AAU5)
- Mesoplasma florum (strain ATCC 33453 / NBRC 100688 / NCTC 11704 / L1) (Acholeplasma florum): rlmH (Q6F0Y7)
- Mesorhizobium japonicum (strain LMG 29417 / CECT 9101 / MAFF 303099) (Mesorhizobium loti (strain MAFF 303099)): rlmH (Q98F00)
- Metamycoplasma arthritidis (strain 158L3-1) (Mycoplasma arthritidis): rlmH (B3PNC7)
- Methanococcus maripaludis (strain C5 / ATCC BAA-1333): rlmH (A4FXE1)
- Methanococcus maripaludis (strain C6 / ATCC BAA-1332): rlmH (A9AAR1)
- Methanococcus maripaludis (strain C7 / ATCC BAA-1331): rlmH (A6VFY5)
- Methanococcus maripaludis (strain DSM 14266 / JCM 13030 / NBRC 101832 / S2 / LL): rlmH (Q6LYF4)
- Methanococcus vannielii (strain ATCC 35089 / DSM 1224 / JCM 13029 / OCM 148 / SB): rlmH (A6UP47)
- Methanocorpusculum labreanum (strain ATCC 43576 / DSM 4855 / Z): rlmH (A2SR93)
- Methanoregula boonei (strain DSM 21154 / JCM 14090 / 6A8): rlmH (A7IAU3)
- Methanospirillum hungatei JF-1 (strain ATCC 27890 / DSM 864 / NBRC 100397 / JF-1): rlmH (Q2FTV8)
- Methanothrix thermoacetophila (strain DSM 6194 / JCM 14653 / NBRC 101360 / PT) (Methanosaeta thermophila): rlmH (A0B913)
- Methylibium petroleiphilum (strain ATCC BAA-1232 / LMG 22953 / PM1): rlmH (A2SFG5)
- Methylobacillus flagellatus (strain ATCC 51484 / DSM 6875 / VKM B-1610 / KT): rlmH (Q1H3S5)
- Methylobacterium nodulans (strain LMG 21967 / CNCM I-2342 / ORS 2060): rlmH (B8IEM4)
- Methylobacterium radiotolerans (strain ATCC 27329 / DSM 1819 / JCM 2831 / NBRC 15690 / NCIMB 10815 / 0-1): rlmH (B1M692)
- Methylobacterium sp. (strain 4-46): rlmH (B0UP23)
- Methylocella silvestris (strain DSM 15510 / CIP 108128 / LMG 27833 / NCIMB 13906 / BL2): rlmH (B8ENA6)
- Methylococcus capsulatus (strain ATCC 33009 / NCIMB 11132 / Bath): rlmH (Q60BT8)
- Methylorubrum extorquens (strain CM4 / NCIMB 13688) (Methylobacterium extorquens): rlmH (B7L2C1)
- Methylorubrum extorquens (strain PA1) (Methylobacterium extorquens): rlmH (A9W528)
- Methylorubrum populi (strain ATCC BAA-705 / NCIMB 13946 / BJ001) (Methylobacterium populi): rlmH (B1Z888)
- Moorella thermoacetica (strain ATCC 39073 / JCM 9320): rlmH (Q2RFU1)
- Mycoplasma capricolum subsp. capricolum (strain California kid / ATCC 27343 / NCTC 10154): rlmH (Q2SRU4)
- Mycoplasma mobile (strain ATCC 43663 / 163K / NCTC 11711) (Mesomycoplasma mobile): rlmH (Q6KID5)
- Mycoplasma mycoides subsp. mycoides SC (strain CCUG 32753 / NCTC 10114 / PG1): rlmH (Q6MTI4)
- Mycoplasmopsis agalactiae (strain NCTC 10123 / CIP 59.7 / PG2) (Mycoplasma agalactiae): rlmH (A5IXW4)
- Mycoplasmopsis pulmonis (strain UAB CTIP) (Mycoplasma pulmonis): rlmH (Q98QV7)
- Mycoplasmopsis synoviae (strain 53) (Mycoplasma synoviae): rlmH (Q4A5P7)
- Myxococcus xanthus (strain DK1622): rlmH (Q1DCX5)
- Natranaerobius thermophilus (strain ATCC BAA-1301 / DSM 18059 / JW/NM-WN-LF): rlmH (B2A3L2)
- Neisseria gonorrhoeae (strain ATCC 700825 / FA 1090): rlmH (Q5F554)
- Neisseria gonorrhoeae (strain NCCP11945): rlmH (B4RR86)
- Neisseria meningitidis serogroup A / serotype 4A (strain DSM 15465 / Z2491): rlmH (P67518)
- Neisseria meningitidis serogroup B (strain ATCC BAA-335 / MC58): rlmH (P67519)
- Neisseria meningitidis serogroup C (strain 053442): rlmH (A9M0D2)
- Neisseria meningitidis serogroup C / serotype 2a (strain ATCC 700532 / DSM 15464 / FAM18): rlmH (A1KWA0)
- Nitratidesulfovibrio vulgaris (strain ATCC 29579 / DSM 644 / CCUG 34227 / NCIMB 8303 / VKM B-1760 / Hildenborough) (Desulfovibrio vulgaris): rlmH (Q72CM9)
- Nitratidesulfovibrio vulgaris (strain DP4) (Desulfovibrio vulgaris): rlmH (A1VEG0)
- Nitratidesulfovibrio vulgaris (strain DSM 19637 / Miyazaki F) (Desulfovibrio vulgaris): rlmH (B8DNW9)
- Nitratiruptor sp. (strain SB155-2): rlmH (A6Q496)
- Nitrobacter hamburgensis (strain DSM 10229 / NCIMB 13809 / X14): rlmH (Q1QQT4)
- Nitrobacter winogradskyi (strain ATCC 25391 / DSM 10237 / CIP 104748 / NCIMB 11846 / Nb-255): rlmH (Q3SVH7)
- Nitrosococcus oceani (strain ATCC 19707 / BCRC 17464 / JCM 30415 / NCIMB 11848 / C-107): rlmH (Q3J7T4)
- Nitrosomonas europaea (strain ATCC 19718 / CIP 103999 / KCTC 2705 / NBRC 14298): rlmH (P59733)
- Nitrosomonas eutropha (strain DSM 101675 / C91 / Nm57): rlmH (Q0AFM7)
- Nitrosospira multiformis (strain ATCC 25196 / NCIMB 11849 / C 71): rlmH (Q2YC51)
- Novosphingobium aromaticivorans (strain ATCC 700278 / DSM 12444 / CCUG 56034 / CIP 105152 / NBRC 16084 / F199): rlmH (Q2GCB7)
- Oceanobacillus iheyensis (strain DSM 14371 / CIP 107618 / JCM 11309 / KCTC 3954 / HTE831): rlmH (Q8EL52)
- Oenococcus oeni (strain ATCC BAA-331 / PSU-1): rlmH (Q04HG9)
- Oleidesulfovibrio alaskensis (strain ATCC BAA-1058 / DSM 17464 / G20) (Desulfovibrio alaskensis): rlmH (Q30Z08)
- Parabacteroides distasonis (strain ATCC 8503 / DSM 20701 / CIP 104284 / JCM 5825 / NCTC 11152): rlmH (A6LDQ1)
- Paraburkholderia phymatum (strain DSM 17167 / CIP 108236 / LMG 21445 / STM815) (Burkholderia phymatum): rlmH (B2JE39)
- Paraburkholderia phytofirmans (strain DSM 17436 / LMG 22146 / PsJN) (Burkholderia phytofirmans): rlmH (B2T2A0)
- Paraburkholderia xenovorans (strain LB400): rlmH (Q142M1)
- Paracidovorax citrulli (strain AAC00-1) (Acidovorax citrulli): rlmH (A1TS23)
- Paracoccus denitrificans (strain Pd 1222): rlmH (A1B510)
- Paramagnetospirillum magneticum (strain ATCC 700264 / AMB-1) (Magnetospirillum magneticum): rlmH (Q2VZT7)
- Parasynechococcus marenigrum (strain WH8102): rlmH (Q7U7D7)
- Parvibaculum lavamentivorans (strain DS-1 / DSM 13023 / NCIMB 13966): rlmH (A7HT62)
- Pasteurella multocida (strain Pm70): rlmH (Q9CJR9)
- Pectobacterium atrosepticum (strain SCRI 1043 / ATCC BAA-672) (Erwinia carotovora subsp. atroseptica): rlmH (Q6D7M1)
- Pectobacterium carotovorum subsp. carotovorum (strain PC1): rlmH (C6DBW3)
- Pediococcus pentosaceus (strain ATCC 25745 / CCUG 21536 / LMG 10740 / 183-1w): rlmH (Q03D72)
- Pelobacter propionicus (strain DSM 2379 / NBRC 103807 / OttBd1): rlmH (A1AV33)
- Pelotomaculum thermopropionicum (strain DSM 13744 / JCM 10971 / SI): rlmH (A5CY81)
- Petrotoga mobilis (strain DSM 10674 / SJ95): rlmH (A9BHV5)
- Phenylobacterium zucineum (strain HLK1): rlmH (B4RD56)
- Phocaeicola vulgatus (strain ATCC 8482 / DSM 1447 / JCM 5826 / CCUG 4940 / NBRC 14291 / NCTC 11154) (Bacteroides vulgatus): rlmH (A6L2W9)
- Photobacterium profundum (strain SS9): rlmH (Q6LN94)
- Photorhabdus laumondii subsp. laumondii (strain DSM 15139 / CIP 105565 / TT01) (Photorhabdus luminescens subsp. laumondii): rlmH (Q7N760)
- Polaromonas naphthalenivorans (strain CJ2): rlmH (A1VN17)
- Polaromonas sp. (strain JS666 / ATCC BAA-500): rlmH (Q12C39)
- Polynucleobacter asymbioticus (strain DSM 18221 / CIP 109841 / QLW-P1DMWA-1) (Polynucleobacter necessarius subsp. asymbioticus): rlmH (A4SWG7)
- Polynucleobacter necessarius subsp. necessarius (strain STIR1): rlmH (B1XVK0)
- Porphyromonas gingivalis (strain ATCC 33277 / DSM 20709 / CIP 103683 / JCM 12257 / NCTC 11834 / 2561): rlmH (B2RH13)
- Porphyromonas gingivalis (strain ATCC BAA-308 / W83): rlmH (Q7MT92)
- Prochlorococcus marinus (strain AS9601): rlmH (A2BQZ8)
- Prochlorococcus marinus (strain MIT 9211): rlmH (A9B9X8)
- Prochlorococcus marinus (strain MIT 9215): rlmH (A8G4N9)
- Prochlorococcus marinus (strain MIT 9301): rlmH (A3PCS1)
- Prochlorococcus marinus (strain MIT 9303): rlmH (A2CA37)
- Prochlorococcus marinus (strain MIT 9312): rlmH (Q31B21)
- Prochlorococcus marinus (strain MIT 9313): rlmH (Q7V7V1)
- Prochlorococcus marinus (strain MIT 9515): rlmH (A2BWR4)
- Prochlorococcus marinus (strain NATL1A): rlmH (A2C1Z3)
- Prochlorococcus marinus (strain NATL2A): rlmH (Q46L60)
- Prochlorococcus marinus (strain SARG / CCMP1375 / SS120): rlmH (Q7VCH9)
- Prochlorococcus marinus subsp. pastoris (strain CCMP1986 / NIES-2087 / MED4): rlmH (Q7V1D9)
- Proteus mirabilis (strain HI4320): rlmH (B4EV08)
- Protochlamydia amoebophila (strain UWE25): rlmH (Q6MAG7)
- Pseudoalteromonas atlantica (strain T6c / ATCC BAA-1087): rlmH (Q15VK5)
- Pseudoalteromonas translucida (strain TAC 125): rlmH (Q3IJ98)
- Pseudomonas aeruginosa (strain ATCC 15692 / DSM 22644 / CIP 104116 / JCM 14847 / LMG 12228 / 1C / PRS 101 / PAO1): rlmH (Q9HX23)
- Pseudomonas aeruginosa (strain LESB58): rlmH (B7V8A9)
- Pseudomonas aeruginosa (strain UCBPP-PA14): rlmH (Q02SH1)
- Pseudomonas entomophila (strain DSM 28517 / CCUG 61470 / CECT 7985 / L48): rlmH (Q1I4F3)
- Pseudomonas fluorescens (strain ATCC BAA-477 / NRRL B-23932 / Pf-5): rlmH (Q4K5G2)
- Pseudomonas fluorescens (strain Pf0-1): rlmH (Q3K696)
- Pseudomonas fluorescens (strain SBW25): rlmH (C3K2M6)
- Pseudomonas paraeruginosa (strain DSM 24068 / PA7) (Pseudomonas aeruginosa (strain PA7)): rlmH (A6V0A6)
- Pseudomonas putida (strain ATCC 47054 / DSM 6125 / CFBP 8728 / NCIMB 11950 / KT2440): rlmH (Q88DL7)
- Pseudomonas putida (strain ATCC 700007 / DSM 6899 / JCM 31910 / BCRC 17059 / LMG 24140 / F1): rlmH (A5W9J3)
- Pseudomonas putida (strain GB-1): rlmH (B0KJY2)
- Pseudomonas putida (strain W619): rlmH (B1J136)
- Pseudomonas savastanoi pv. phaseolicola (strain 1448A / Race 6) (Pseudomonas syringae pv. phaseolicola (strain 1448A / Race 6)): rlmH (Q48DL7)
- Pseudomonas syringae pv. syringae (strain B728a): rlmH (Q4ZN76)
- Pseudomonas syringae pv. tomato (strain ATCC BAA-871 / DC3000): rlmH (Q87VV9)
- Pseudothermotoga lettingae (strain ATCC BAA-301 / DSM 14385 / NBRC 107922 / TMO) (Thermotoga lettingae): rlmH (A8F6Q8)
- Psychrobacter arcticus (strain DSM 17307 / VKM B-2377 / 273-4): rlmH (Q4FUQ0)
- Psychrobacter cryohalolentis (strain ATCC BAA-1226 / DSM 17306 / VKM B-2378 / K5): rlmH (Q1QDN7)
- Psychrobacter sp. (strain PRwf-1): rlmH (A5WGB3)
- Psychromonas ingrahamii (strain DSM 17664 / CCUG 51855 / 37): rlmH (A1SU08)
- Ralstonia nicotianae (strain ATCC BAA-1114 / GMI1000) (Ralstonia solanacearum): rlmH (Q8XXC0)
- Ralstonia pickettii (strain 12J): rlmH (B2U8Z7)
- Rhizobium etli (strain ATCC 51251 / DSM 11541 / JCM 21823 / NBRC 15573 / CFN 42): rlmH (Q2K2W7)
- Rhizobium etli (strain CIAT 652): rlmH (B3PS03)
- Rhizobium johnstonii (strain DSM 114642 / LMG 32736 / 3841) (Rhizobium leguminosarum bv. viciae): rlmH (Q1MA67)
- Rhizobium leguminosarum bv. trifolii (strain WSM2304): rlmH (B5ZUF2)
- Rhizobium meliloti (strain 1021) (Ensifer meliloti) (Sinorhizobium meliloti): rlmH (Q92LB0)
- Rhizobium rhizogenes (strain K84 / ATCC BAA-868) (Agrobacterium radiobacter): rlmH (B9JES1)
- Rhizorhabdus wittichii (strain DSM 6014 / CCUG 31198 / JCM 15750 / NBRC 105917 / EY 4224 / RW1) (Sphingomonas wittichii): rlmH (A5V9D8)
- Rhodopseudomonas palustris (strain ATCC BAA-98 / CGA009): rlmH (Q6NDE1)
- Rhodopseudomonas palustris (strain BisA53): rlmH (Q07V06)
- Rhodopseudomonas palustris (strain BisB18): rlmH (Q21CZ7)
- Rhodopseudomonas palustris (strain BisB5): rlmH (Q13DN3)
- Rhodopseudomonas palustris (strain HaA2): rlmH (Q2J3J3)
- Rhodopseudomonas palustris (strain TIE-1): rlmH (B3Q736)
- Rhodospirillum centenum (strain ATCC 51521 / SW): rlmH (B6ITL1)
- Rhodospirillum rubrum (strain ATCC 11170 / ATH 1.1.1 / DSM 467 / LMG 4362 / NCIMB 8255 / S1): rlmH (Q2RV09)
- Roseobacter denitrificans (strain ATCC 33942 / OCh 114) (Erythrobacter sp. (strain OCh 114)) (Roseobacter denitrificans): rlmH (Q16CH2)
- Rubrobacter xylanophilus (strain DSM 9941 / JCM 11954 / NBRC 16129 / PRD-1): rlmH (Q1AVF5)
- Ruegeria pomeroyi (strain ATCC 700808 / DSM 15171 / DSS-3) (Silicibacter pomeroyi): rlmH (Q5LX20)
- Ruegeria sp. (strain TM1040) (Silicibacter sp.): rlmH (Q1GDM9)
- Ruminiclostridium cellulolyticum (strain ATCC 35319 / DSM 5812 / JCM 6584 / H10) (Clostridium cellulolyticum): rlmH (B8I1P0)
- Saccharophagus degradans (strain 2-40 / ATCC 43961 / DSM 17024): rlmH (Q21FD2)
- Salmonella agona (strain SL483): rlmH (B5EZ81)
- Salmonella arizonae (strain ATCC BAA-731 / CDC346-86 / RSK2980): rlmH (A9MKD5)
- Salmonella choleraesuis (strain SC-B67): rlmH (Q57RT4)
- Salmonella dublin (strain CT_02021853): rlmH (B5FMN7)
- Salmonella enteritidis PT4 (strain P125109): rlmH (B5QVP2)
- Salmonella gallinarum (strain 287/91 / NCTC 13346): rlmH (B5R7Y9)
- Salmonella heidelberg (strain SL476): rlmH (B4TB44)
- Salmonella newport (strain SL254): rlmH (B4SYJ9)
- Salmonella paratyphi A (strain AKU_12601): rlmH (B5BCF3)
- Salmonella paratyphi A (strain ATCC 9150 / SARB42): rlmH (Q5PM81)
- Salmonella paratyphi B (strain ATCC BAA-1250 / SPB7): rlmH (A9MUL2)
- Salmonella paratyphi C (strain RKS4594): rlmH (C0PW71)
- Salmonella schwarzengrund (strain CVM19633): rlmH (B4TPW8)
- Salmonella typhi: rlmH (P67521)
- Salmonella typhimurium (strain LT2 / SGSC1412 / ATCC 700720): rlmH (P67520)
- Serratia proteamaculans (strain 568): rlmH (A8GB16)
- Shewanella amazonensis (strain ATCC BAA-1098 / SB2B): rlmH (A1S8T3)
- Shewanella baltica (strain OS155 / ATCC BAA-1091): rlmH (A3D7P1)
- Shewanella baltica (strain OS185): rlmH (A6WRK4)
- Shewanella baltica (strain OS195): rlmH (A9L006)
- Shewanella baltica (strain OS223): rlmH (B8E4X2)
- Shewanella denitrificans (strain OS217 / ATCC BAA-1090 / DSM 15013): rlmH (Q12QY2)
- Shewanella frigidimarina (strain NCIMB 400): rlmH (Q087K7)
- Shewanella halifaxensis (strain HAW-EB4): rlmH (B0TR49)
- Shewanella loihica (strain ATCC BAA-1088 / PV-4): rlmH (A3QH52)
- Shewanella oneidensis (strain ATCC 700550 / JCM 31522 / CIP 106686 / LMG 19005 / NCIMB 14063 / MR-1): rlmH (Q8EHP8)
- Shewanella pealeana (strain ATCC 700345 / ANG-SQ1): rlmH (A8H7C7)
- Shewanella piezotolerans (strain WP3 / JCM 13877): rlmH (B8CSG9)
- Shewanella putrefaciens (strain CN-32 / ATCC BAA-453): rlmH (A4Y9F4)
- Shewanella sediminis (strain HAW-EB3): rlmH (A8FZ15)
- Shewanella sp. (strain ANA-3): rlmH (A0KTW2)
- Shewanella sp. (strain MR-4): rlmH (Q0HLJ5)
- Shewanella sp. (strain MR-7): rlmH (Q0HXU9)
- Shewanella sp. (strain W3-18-1): rlmH (A1RGU0)
- Shewanella woodyi (strain ATCC 51908 / MS32): rlmH (B1KDW5)
- Shigella boydii serotype 18 (strain CDC 3083-94 / BS512): rlmH (B2TU82)
- Shigella boydii serotype 4 (strain Sb227): rlmH (Q324Q7)
- Shigella dysenteriae serotype 1 (strain Sd197): rlmH (Q32IU4)
- Shigella flexneri: rlmH (P0A8J1)
- Shigella flexneri serotype 5b (strain 8401): rlmH (Q0T6P6)
- Shigella sonnei (strain Ss046): rlmH (Q3Z4F6)
- Shouchella clausii (strain KSM-K16) (Alkalihalobacillus clausii): rlmH (Q5WAI7)
- Sinorhizobium fredii (strain NBRC 101917 / NGR234): rlmH (C3M9Y4)
- Sinorhizobium medicae (strain WSM419) (Ensifer medicae): rlmH (A6UDW1)
- Sodalis glossinidius (strain morsitans): rlmH (Q2NUV2)
- Solibacter usitatus (strain Ellin6076): rlmH (Q01UR1)
- Solidesulfovibrio magneticus (strain ATCC 700980 / DSM 13731 / RS-1) (Desulfovibrio magneticus): rlmH (C4XSX5)
- Sorangium cellulosum (strain So ce56) (Polyangium cellulosum (strain So ce56)): rlmH (A9GVS4)
- Sphingopyxis alaskensis (strain DSM 13593 / LMG 18877 / RB2256) (Sphingomonas alaskensis): rlmH (Q1GVM5)
- Staphylococcus aureus: rlmH (P0C1V0)
- Staphylococcus aureus (strain COL): rlmH (P0C949)
- Staphylococcus aureus (strain JH1): rlmH (A6TXH4)
- Staphylococcus aureus (strain JH9): rlmH (A5INR5)
- Staphylococcus aureus (strain MRSA252): rlmH (Q6GKS1)
- Staphylococcus aureus (strain MSSA476): rlmH (Q6GD66)
- Staphylococcus aureus (strain MW2): rlmH (Q8NYX2)
- Staphylococcus aureus (strain Mu3 / ATCC 700698): rlmH (A7WWR5)
- Staphylococcus aureus (strain Mu50 / ATCC 700699): rlmH (P0A0N6)
- Staphylococcus aureus (strain N315): rlmH (P0A0N7)
- Staphylococcus aureus (strain NCTC 8325 / PS 47): rlmH (Q2G252)
- Staphylococcus aureus (strain Newman): rlmH (A6QD63)
- Staphylococcus aureus (strain USA300 / TCH1516): rlmH (A8YYU7)
- Staphylococcus aureus (strain USA300): rlmH (Q2FKN2)
- Staphylococcus aureus (strain bovine RF122 / ET3-1): rlmH (Q2YUP7)
- Staphylococcus carnosus (strain TM300): rlmH (B9DID6)
- Staphylococcus epidermidis (strain ATCC 12228 / FDA PCI 1200): rlmH (Q8CU83)
- Staphylococcus epidermidis (strain ATCC 35984 / DSM 28319 / BCRC 17069 / CCUG 31568 / BM 3577 / RP62A): rlmH (Q5HK23)
- Staphylococcus haemolyticus (strain JCSC1435): rlmH (Q4LAJ3)
- Staphylococcus hominis: rlmH (Q8VUW1)
- Staphylococcus saprophyticus subsp. saprophyticus (strain ATCC 15305 / DSM 20229 / NCIMB 8711 / NCTC 7292 / S-41): rlmH (Q4A155)
- Stenotrophomonas maltophilia (strain K279a): rlmH (B2FPR2)
- Stenotrophomonas maltophilia (strain R551-3): rlmH (B4SRE2)
- Streptococcus agalactiae serotype III (strain NEM316): rlmH (P67522)
- Streptococcus agalactiae serotype Ia (strain ATCC 27591 / A909 / CDC SS700): rlmH (Q3JYD2)
- Streptococcus agalactiae serotype V (strain ATCC BAA-611 / 2603 V/R): rlmH (P67523)
- Streptococcus equi subsp. equi (strain 4047): rlmH (C0MBH4)
- Streptococcus equi subsp. zooepidemicus (strain H70): rlmH (C0MGS7)
- Streptococcus equi subsp. zooepidemicus (strain MGCS10565): rlmH (B4U126)
- Streptococcus gordonii (strain Challis / ATCC 35105 / BCRC 15272 / CH1 / DL1 / V288): rlmH (A8B011)
- Streptococcus mutans serotype c (strain ATCC 700610 / UA159): rlmH (Q8DRQ7)
- Streptococcus pneumoniae (strain 70585): rlmH (C1CBL5)
- Streptococcus pneumoniae (strain ATCC 700669 / Spain 23F-1): rlmH (B8ZQC9)
- Streptococcus pneumoniae (strain ATCC BAA-255 / R6): rlmH (P0A4S4)
- Streptococcus pneumoniae (strain CGSP14): rlmH (B2INZ9)
- Streptococcus pneumoniae (strain JJA): rlmH (C1CHN8)
- Streptococcus pneumoniae (strain P1031): rlmH (C1CNL1)
- Streptococcus pneumoniae (strain Taiwan19F-14): rlmH (C1CUF5)
- Streptococcus pneumoniae serotype 19F (strain G54): rlmH (B5E466)
- Streptococcus pneumoniae serotype 2 (strain D39 / NCTC 7466): rlmH (Q04HU2)
- Streptococcus pneumoniae serotype 4 (strain ATCC BAA-334 / TIGR4): rlmH (P0A4S3)
- Streptococcus pyogenes serotype M1: rlmH (Q99XH0)
- Streptococcus pyogenes serotype M12 (strain MGAS2096): rlmH (Q1J963)
- Streptococcus pyogenes serotype M12 (strain MGAS9429): rlmH (Q1JJB0)
- Streptococcus pyogenes serotype M18 (strain MGAS8232): rlmH (Q8NYY7)
- Streptococcus pyogenes serotype M28 (strain MGAS6180): rlmH (Q48QK3)
- Streptococcus pyogenes serotype M3 (strain ATCC BAA-595 / MGAS315): rlmH (P0DF08)
- Streptococcus pyogenes serotype M3 (strain SSI-1): rlmH (P0DF09)
- Streptococcus pyogenes serotype M4 (strain MGAS10750): rlmH (Q1J434)
- Streptococcus pyogenes serotype M49 (strain NZ131): rlmH (B5XJC8)
- Streptococcus pyogenes serotype M5 (strain Manfredo): rlmH (A2RH29)
- Streptococcus pyogenes serotype M6 (strain ATCC BAA-946 / MGAS10394): rlmH (Q5X994)
- Streptococcus sanguinis (strain SK36): rlmH (A3CRD3)
- Streptococcus suis (strain 05ZYH33): rlmH (A4VYG8)
- Streptococcus thermophilus (strain ATCC BAA-250 / LMG 18311): rlmH (Q5M229)
- Streptococcus thermophilus (strain ATCC BAA-491 / LMD-9): rlmH (Q03I69)
- Streptococcus thermophilus (strain CNRZ 1066): rlmH (Q5LXI0)
- Streptococcus uberis (strain ATCC BAA-854 / 0140J): rlmH (B9DWF3)
- Stutzerimonas stutzeri (strain A1501) (Pseudomonas stutzeri): rlmH (A4VR04)
- Sulfurimonas denitrificans (strain ATCC 33889 / DSM 1251) (Thiomicrospira denitrificans (strain ATCC 33889 / DSM 1251)): rlmH (Q30RD1)
- Sulfurovum sp. (strain NBC37-1): rlmH (A6Q9W7)
- Symbiobacterium thermophilum (strain DSM 24528 / JCM 14929 / IAM 14863 / T): rlmH (Q67J66)
- Synechococcus sp. (strain CC9311): rlmH (Q0I9R7)
- Synechococcus sp. (strain CC9605): rlmH (Q3AKE4)
- Synechococcus sp. (strain CC9902): rlmH (Q3AXE9)
- Synechococcus sp. (strain RCC307): rlmH (A5GS43)
- Synechococcus sp. (strain WH7803): rlmH (A5GKP6)
- Syntrophobacter fumaroxidans (strain DSM 10017 / MPOB): rlmH (A0LI59)
- Syntrophomonas wolfei subsp. wolfei (strain DSM 2245B / Goettingen): rlmH (Q0AU48)
- Syntrophotalea carbinolica (strain DSM 2380 / NBRC 103641 / GraBd1) (Pelobacter carbinolicus): rlmH (Q3A1E3)
- Teredinibacter turnerae (strain ATCC 39867 / T7901): rlmH (C5BNN2)
- Thermoanaerobacter pseudethanolicus (strain ATCC 33223 / 39E) (Clostridium thermohydrosulfuricum): rlmH1 (B0KB08), rlmH2 (B0KB09)
- Thermoanaerobacter sp. (strain X514): rlmH1 (B0K568), rlmH2 (B0K569)
- Thermodesulfovibrio yellowstonii (strain ATCC 51303 / DSM 11347 / YP87): rlmH (B5YIF9)
- Thermosipho africanus (strain TCF52B): rlmH (B7IFP5)
- Thermosipho melanesiensis (strain DSM 12029 / CIP 104789 / BI429): rlmH (A6LJG1)
- Thermotoga maritima (strain ATCC 43589 / DSM 3109 / JCM 10099 / NBRC 100826 / MSB8): rlmH (Q9WZU8)
- Thermotoga neapolitana (strain ATCC 49049 / DSM 4359 / NBRC 107923 / NS-E): rlmH (B9KAC4)
- Thermotoga petrophila (strain ATCC BAA-488 / DSM 13995 / JCM 10881 / RKU-1): rlmH (A5IIT9)
- Thermotoga sp. (strain RQ2): rlmH (B1LCI7)
- Thermus thermophilus (strain ATCC 27634 / DSM 579 / HB8): rlmH (Q5SLR5)
- Thermus thermophilus (strain ATCC BAA-163 / DSM 7039 / HB27): rlmH (Q72GU0)
- Thioalkalivibrio sulfidiphilus (strain HL-EbGR7): rlmH (B8GV07)
- Thiobacillus denitrificans (strain ATCC 25259 / T1): rlmH (Q3SG64)
- Tolumonas auensis (strain DSM 9187 / NBRC 110442 / TA 4): rlmH (C4LCB6)
- Trichlorobacter lovleyi (strain ATCC BAA-1151 / DSM 17278 / SZ) (Geobacter lovleyi): rlmH (B3E3Q8)
- Ureaplasma parvum serovar 3 (strain ATCC 27815 / 27 / NCTC 11736): rlmH (B1AIG8)
- Ureaplasma parvum serovar 3 (strain ATCC 700970): rlmH (Q9PQW3)
- Ureaplasma urealyticum serovar 10 (strain ATCC 33699 / Western): rlmH (B5ZAY6)
- Variovorax paradoxus (strain S110): rlmH (C5CLQ6)
- Verminephrobacter eiseniae (strain EF01-2): rlmH (A1WL60)
- Vibrio atlanticus (strain LGP32) (Vibrio splendidus (strain Mel32)): rlmH (B7VKF3)
- Vibrio campbellii (strain ATCC BAA-1116): rlmH (A7MY83)
- Vibrio cholerae serotype O1 (strain ATCC 39315 / El Tor Inaba N16961): rlmH (Q9KTF1)
- Vibrio cholerae serotype O1 (strain ATCC 39541 / Classical Ogawa 395 / O395): rlmH (A5F2Y7)
- Vibrio cholerae serotype O1 (strain M66-2): rlmH (C3LTJ9)
- Vibrio parahaemolyticus serotype O3:K6 (strain RIMD 2210633): rlmH (Q87RQ4)
- Vibrio vulnificus (strain CMCP6): rlmH (Q8DFD8)
- Vibrio vulnificus (strain YJ016): rlmH (Q7MN10)
- Wolinella succinogenes (strain ATCC 29543 / DSM 1740 / CCUG 13145 / JCM 31913 / LMG 7466 / NCTC 11488 / FDC 602W) (Vibrio succinogenes): rlmH (Q7MST2)
- Xanthobacter versatilis: rlmH (A7IH12)
- Xanthomonas campestris pv. campestris (strain 8004): rlmH (Q4UWK2)
- Xanthomonas campestris pv. campestris (strain ATCC 33913 / DSM 3586 / NCPPB 528 / LMG 568 / P 25): rlmH (Q8P7J8)
- Xanthomonas campestris pv. campestris (strain B100): rlmH (B0RR12)
- Xanthomonas citri pv. citri (strain 306): rlmH (Q8PIX0)
- Xanthomonas euvesicatoria pv. vesicatoria (strain 85-10) (Xanthomonas campestris pv. vesicatoria): rlmH (Q3BRF1)
- Xanthomonas oryzae pv. oryzae (strain KACC10331 / KXO85): rlmH (Q5GXJ5)
- Xanthomonas oryzae pv. oryzae (strain MAFF 311018): rlmH (Q2P0N7)
- Xanthomonas oryzae pv. oryzae (strain PXO99A): rlmH (B2SWG5)
- Xylella fastidiosa (strain 9a5c): rlmH (Q9PGG4)
- Xylella fastidiosa (strain M12): rlmH (B0U4I5)
- Xylella fastidiosa (strain M23): rlmH (B2I8D4)
- Xylella fastidiosa (strain Temecula1 / ATCC 700964): rlmH (Q87AV1)
- Yersinia enterocolitica serotype O:8 / biotype 1B (strain NCTC 13174 / 8081): rlmH (A1JPW6)
- Yersinia pestis: rlmH (Q8ZDG3)
- Yersinia pestis (strain Pestoides F): rlmH (A4TP02)
- Yersinia pestis bv. Antiqua (strain Angola): rlmH (A9R6Z5)
- Yersinia pestis bv. Antiqua (strain Antiqua): rlmH (Q1C516)
- Yersinia pestis bv. Antiqua (strain Nepal516): rlmH (Q1CKQ9)
- Yersinia pseudotuberculosis serotype I (strain IP32953): rlmH (Q66DE8)
- Yersinia pseudotuberculosis serotype IB (strain PB1/+): rlmH (B2K881)
- Yersinia pseudotuberculosis serotype O:1b (strain IP 31758): rlmH (A7FKY2)
- Yersinia pseudotuberculosis serotype O:3 (strain YPIII): rlmH (B1JGB0)
- Zymomonas mobilis subsp. mobilis (strain ATCC 31821 / ZM4 / CP4): rlmH (Q5NLX2)
